Vasodilator-stimulated phosphoprotein (gene VASP, UniProt P50552, HMDBP02824, locus 19q13.2-q13.3); also called VASP

Organism: Homo sapiens
Location: Cytoplasm; Cytoplasm; cytoskeleton; Cell junction; Cell projection; Cell projection; focal adhesion; lamellipodium membrane; filopodium membrane
General function: Cell cycle control, cell division, chromosome partitioning
Specific function: Ena/VASP proteins are actin-associated proteins involved in a range of processes dependent on cytoskeleton remodeling and cell polarity such as axon guidance, lamellipodial and filopodial dynamics, platelet activation and cell migration. VASP promotes actin filament elongation. It protects the barbed end of growing actin filaments against capping and increases the rate of actin polymerization in the presence of capping protein. VASP stimulates actin filament elongation by promoting the transfer of profilin- bound actin monomers onto the barbed end of growing actin filaments. Plays a role in actin-based mobility of Listeria monocytogenes in host cells. Regulates actin dynamics in platelets and plays an important role in regulating platelet aggregation
Domains: WH1 (PF00568), VASP_tetra (PF08776)

Associated metabolites
Cyclic AMP

References
PMID 14702039, PMID 15489334, PMID 15592455, PMID 19608861, PMID 18669648, PMID 18083107, PMID 17287340, PMID 12665801, PMID 19534553, PMID 7828592, PMID 10087267, PMID 8812448, PMID 8182057, PMID 7925440, PMID 7737110, PMID 10438535, PMID 10801818, PMID 10637295, PMID 15469845, PMID 14706852, PMID 15939738, PMID 16197368, PMID 16631741, PMID 17082196, PMID 18559661, PMID 10990454, PMID 15569942, PMID 17914456, PMID 18689676